ATAC A Complex (ATAC A Complex [nucleoplasm])
Signalling relations curated in SPIKE. Organism: Homo sapiens.
Generated from Reactome ATAC_A_Complex__nucleoplasm_1. Matched to Reactome post exon ligation complex [nucleoplasm]

- Complex with members: SRSF2, SRSF6, capped pre-mRNA:CBC:RNA Pol II (phosphorylated) co, U12 snRNP, snRNP Sm core complex, SRSF1, SRSF7